Left side:
- a 1,2-diacyl-sn-glycero-3-phospho-L-serine [3-sn-phosphatidyl-L-serine(1−)]: CHEBI:57262; formula C8H11NO10PR2, charge -1; SMILES *C(=O)OC[C@H](COP(=O)([O-])OC[C@H]([NH3+])C(=O)[O-])OC(*)=O
- N-(acetyl)-sphing-4-enine [N-acetylsphingosine]: CHEBI:46979; formula C20H39NO3, charge 0; SMILES CCCCCCCCCCCCC/C=C/[C@@H](O)[C@H](CO)NC(C)=O
Right side:
- 1-O-acyl-N-(acetyl)-sphing-4-enine [1-O-acyl-N-acetylsphingosine]: CHEBI:84483; formula C21H38NO4R, charge 0; SMILES *C(=O)OC[C@H](NC(C)=O)[C@H](O)/C=C/CCCCCCCCCCCCC
- a 1-acyl-sn-glycero-3-phospho-L-serine [1-acyl-sn-glycero-3-phosphoserine(1−)]: CHEBI:64379; formula C7H12NO9PR, charge -1; SMILES *C(=O)OC[C@@H](O)COP(=O)([O-])OC[C@H]([NH3+])C(=O)[O-]
Reaction SMILES (left to right): *C(=O)OC[C@H](COP(=O)([O-])OC[C@H]([NH3+])C(=O)[O-])OC(*)=O.CCCCCCCCCCCCC/C=C/[C@@H](O)[C@H](CO)NC(C)=O>>*C(=O)OC[C@H](NC(C)=O)[C@H](O)/C=C/CCCCCCCCCCCCC.*C(=O)OC[C@@H](O)COP(=O)([O-])OC[C@H]([NH3+])C(=O)[O-]
Status: approved, chemically balanced.

Enzymes curated in Swiss-Prot (5 proteins, 5 organisms):
- Homo sapiens (Human): PLA2G15, Lysosomal phospholipase A and acyltransferase (Q8NCC3; physiological direction left-to-right; experimental; PMID:29724779)
- Bos taurus (Bovine): PLA2G15, Lysosomal phospholipase A and acyltransferase (Q8WMP9; physiological direction left-to-right; by similarity)
- Canis lupus familiaris (Dog) (Canis familiaris): PLA2G15, Lysosomal phospholipase A and acyltransferase (Q6XPZ3; physiological direction left-to-right; by similarity)
- Mus musculus (Mouse): Pla2g15, Lysosomal phospholipase A and acyltransferase (Q8VEB4; physiological direction left-to-right; by similarity)
- Rattus norvegicus (Rat): Pla2g15, Lysosomal phospholipase A and acyltransferase (Q675A5; physiological direction left-to-right; by similarity)

Literature: PMID:29724779

These participants make up RHEA:78351: a 1,2-diacyl-sn-glycero-3-phospho-L-serine + N-(acetyl)-sphing-4-enine = 1-O-acyl-N-(acetyl)-sphing-4-enine + a 1-acyl-sn-glycero-3-phospho-L-serine
General form of 1 reaction(s):
- 1-octadecanoyl-2-(9Z-octadecenoyl)-sn-glycero-3-phospho-L-serine + N-(acetyl)-sphing-4-enine = 1-octadecanoyl-sn-glycero-3-phosphoserine + 1-(9Z-octadecenoyl)-N-(acetyl)-sphing-4-enine (RHEA:57136)
